Possible Homo sapiens genes, matched automatically to the figure's text: MAP2K6, MAPK14, MAP2K4, PRKCA, MAPK10, MAP2K7, MAPK3, MAPK9, MAP2K5, MAPK13, MAPK12, ZNF185, MAPK8, MAPK11, MAPK1, MAP2K3

Caption: Schematic model for implication of the cell integrity pathway in the ΔkexB (A) and wild-type (B) strains. The cell integrity MAP kinase pathway is shown by the dotted box. pkcA (), mpkA (), and rlmA (Fujioka et al., unpublished; accession no. BAD01583) were isolated from Aspergillus fungi. The yeast BCK1 and MKK1 orthologs have not yet been isolated from Aspergillus species; however, putative ORFs (bckA, mkkA) homologous to the two genes are found in A. oryzae genome sequences (O. Mizutani, K. Abe, and T. Nakajima, unpublished data). The cell integrity pathway in the ΔkexB strain is constitutively activated (A), although the pathway is not activated (resting) unless the wild-type strain senses some stress such as hypoosmolarity (B). A. oryzae KexB is predicted to be required for precise proteolytic processing of sensor proteins in the cell integrity pathway and/or of cell wall-related enzymes whose genes are under transcriptional control by the pathway.
Paper: Disordered Cell Integrity Signaling Caused by Disruption of the kexB Gene in Aspergillus oryzae . Osamu Mizutani, et al. Eukaryot Cell. 2004 Aug;3(4):1036-1048. PMC500871, FIG. 7
Pathway figure: Schematic model for implication of the cell integrity pathway in the ΔkexB (A) and wild-type (B) strains
